Type: protein
Organism: Homo sapiens

Curated causal relations that act on it:
- SOSTDC1 (Sclerostin domain-containing protein 1) down-regulates the activity of [this protein] (indirect).
  Evidence (PMID 22829579; Mus musculus): Our laboratory identified an almost twofold upregulation of sclerostin domain-containing 1 (Sostdc1; also referred to as WISE, USAG-1, ectodin), a dual Bmp/Wnt inhibitor, in postnatal day (P)1 pancreata from transgenic mice misexpressing hepatocyte nuclear factor (Hnf)6 in islet endocrine cells.

Regulated entity: WNT2
Identifier: P09544
Protein name: Protein Wnt-2